# Chukenchuto
KEGG drug D12100

Properties:
- Component: Cinnamon bark, Peony root, Glycyrrhiza, Jujube, Zanthoxylum fruit, Processed ginger, Ginseng

Efficacy:
- Antidiarrheal

Classification:
- Risk category of Japanese OTC drugs > Second-class OTC drugs > TCM formulas > Chukenchuto
- Traditional Chinese Medicine in Japan > Formulas > Formulas for stomach > Formulas for calming stomachache
- Traditional Chinese Medicine in Japan > Formulas > Formulas for stomach > Formulas for abdominal distension treatment
- Traditional Chinese Medicine in Japan > Formulas > Formulas for warming the interior > Formulas for warming the interior

Cross-references:
- PubChem: 497620513
